Class: enzyme

Ligands:
1. Sanofi-14h (inhibitor, inhibition; pIC50 8.4; human)
2. compound 14n [PMID: 25589934] (inhibitor, inhibition; pIC50 5.5; human; PMID 25589934)

Target: serum/glucocorticoid regulated kinase family member 3
Family: SGK family
Genes: human SGK3; mouse Sgk3; rat Sgk3